cerebroside (Homo sapiens): relations recorded in HumanCyc
These relations were computed from reaction records, so a cited paper may support only one of the underlying steps.

cerebroside is used to produce adenosine 3',5'-bismonophosphate(4-).
cerebroside reacts with 3'-phosphonato-5'-adenylyl sulfate(4-).